Possible Homo sapiens genes, matched automatically to the figure's text: APC, C3, CD4, ATF2

Caption: The role of circRNA in the pathophysiological process of RA (a) In synovial cells of patients with RA, hsa-circ-U0001045 competitively binds miR-30a, resulting in the overexpression of beclin-1 and LC3, promoting autophagy and the development and progression of RA. The downregulation of mir-671 resulted in the upregulation of CIRS-7, thereby reducing the inhibition of mir-7 on mTOR and affecting the pathophysiological process of RA through the PI3K/AKT/mTOR signaling pathway. (b) In patients with RA, EBV, bacteria, and other infectious factors enter the body, and its oligosaccharides, lipopeptide fragments, and other components are absorbed by synovium cells to form new proteoglycan, change the structure of IgG, and promote the body to produce a specific antibodies-rheumatoid factor. IgM, IgG, IgA, and IgE can combine with the RF to form immune complexes, which can be deposited in joints or local tissues, activate the complement, and produce C3a and C5a, prompting neutrophils and monocytes to englobe RF-IgG and other immune complexes, synthesize, and release lysosomal enzymes and IL-1 and other mediators, thereby causing the occurrence of RA.
Paper: Insights Into the Involvement of Circular RNAs in Autoimmune Diseases. Xingyu Zhai, et al. Front Immunol. 2021;12:622316. PMC7947908, Figure 5
Pathway figure: Insights Into the Involvement of Circular RNAs in Autoimmune Diseases
